Formation, contents, functions of exosomes and their potential in lung cancer diagnostics and therapeutics
Formation, contents, functions of exosomes and their potential in lung cancer diagnostics and therapeutics. Zhenkun Xia, et al. Thorac Cancer. 2021 Dec;12(23):3088-3100. PMC8636224, F1

Biogenesis and secretion of exosomes by donor cells and uptake of exosomal contents by recipient cells. Exosomes originate by membrane invagination of the multivesicular bodies (MVBs) to form intraluminal vesicles (ILVs). MVBs fuse either with lysosomes or with the cellular membrane, leading to degradation of the MVBs or secretion of the exosomes into the extracellular space. Exosomes merge with the recipient cell either by fusion of the exosomal membrane with the cellular membrane or via the endocytosis pathway, leading to the discharge of exosomal contents into the cytosol of the recipient cell. Components generally found in the exosome include miRNA, mRNA, DNA and proteins such as tetraspanins (CD9, CD63, and CD81) involved in exosomal biogenesis, RAB GTPases (RAB11, RAB27A/B and RAB35) involved in exosomal secretion, ALIX, ARF6 and TSG101 in the endosome‐related pathways, and proteins involved in the signal transduction and antigen presentation (such as TfR, c‐Met, EGFR, MHC I/II). Abbreviations: miRNA, microRNA; ARF, ADP‐ribosylation factor; TSG101, tumor susceptibility gene 101; MHC, major histocompatibility complex; EGFR, epidermal growth factor receptor; TfR, transferrin receptor

Automatic matches of the figure's words to Homo sapiens gene names (unchecked): EGFR, ARF6, TSG101, CD9, CD63, CD81
Automatic matches of the figure's words to Mus musculus gene names (unchecked): Egfr, Arf6, Tsg101, Cd9, Cd63, Cd81
